# 17-Methyl-18-norandrosta-4,13(17)-dien-3-one
KEGG compound C15085

## Properties
- Formula: C19H26O
- Exact mass: 270.1984
- Mol weight: 270.4091

## Cross-references
- PubChem: 17396082
- ChEBI: 79604
- NIKKAJI: J1.175.735I
